Pathway: malonyl-CoA biosynthesis
Organism: Escherichia coli O81 (strain ED1a)

Class: Lipid metabolism

Sub-pathway: malonyl-CoA from acetyl-CoA
Step 1 of 1: Acetyl-coenzyme A carboxylase carboxyl transferase subunit alpha, gene accA (ECED1_0191), UniProt B7MP45, EC 2.1.3.15
  N(6)-carboxybiotinyl-L-lysyl-[protein] + acetyl-CoA = N(6)-biotinyl-L-lysyl-[protein] + malonyl-CoA [RHEA:54728]
  Location: Cytoplasm
  Evidence for the pathway: by sequence model
